MNXR167395: hydroperoxy icosatetraenoate isomerase

Reaction: (10R)-hydroxy-(8S,9S)-epoxy-(5Z,11Z,14Z)-eicosatrienoate (MNXM146486) = (8S)-hydroperoxy-(5Z,9E,11Z,14Z)-eicosatetraenoate (MNXM91461)
Mass and charge balanced.
Compounds:
- (10R)-hydroxy-(8S,9S)-epoxy-(5Z,11Z,14Z)-eicosatrienoate (MNXM146486; chebi:75327), C20H31O4, charge -1, SMILES CCCCC/C=C\C/C=C\[C@H](O)[C@H]1O[C@H]1C/C=C\CCCC(=O)[O-]
- (8S)-hydroperoxy-(5Z,9E,11Z,14Z)-eicosatetraenoate (MNXM91461; chebi:75322), C20H31O4, charge -1, SMILES CCCCC/C=C\C/C=C\C=C\[C@H](C/C=C\CCCC(=O)[O-])OO
EC numbers: 5.4.4.7 (hydroperoxy icosatetraenoate isomerase)

The same reaction in each source database:
- Rhea 37931: (8S)-hydroperoxy-(5Z,9E,11Z,14Z)-eicosatetraenoate = (10R)-hydroxy-(8S,9S)-epoxy-(5Z,11Z,14Z)-eicosatrienoate
